Steroid synthesis pathway
Hormonal impact of the 17α-hydroxylase/C17,20-lyase inhibitor abiraterone acetate (CB7630) in patients with prostate cancer. A O'Donnell, et al. Br J Cancer. 2004 Jun 14;90(12):2317-2325. PMC2409523, F1

Steroid synthesis pathway. DHEA=dehydroepiandrosterone; 5αred=5αreductase; DHT=dihydrotestosterone.
